MNXR177448: RXN-9206.c

Reaction: (S)-Autumnaline (MNXM13767) + NADPH (MNXM738702) = NADP(+) (MNXM5) + Isoandrocymbine (MNXM91210)
Not balanced or not checked.
Compounds:
- (S)-Autumnaline (MNXM13767; chebi:80672), C21H27NO5, charge 0, SMILES COC1=C(O)C=C2C(=C1)CCN(C)[C@H]2CCC1=CC(OC)=C(OC)C(O)=C1
- NADPH (MNXM738702; chebi:57783), C21H26N7O17P3, charge -4, SMILES NC(=O)C1=CN([C@@H]2O[C@H](COP(=O)([O-])OP(=O)([O-])OC[C@H]3O[C@@H](N4C=NC5=C4N=CN=C5N)[C@H](OP(=O)([O-])[O-])[C@@H]3O)[C@@H](O)[C@H]2O)C=CC1
- NADP(+) (MNXM5; chebi:58349), C21H25N7O17P3, charge -3, SMILES NC(=O)C1=CC=C[N+]([C@@H]2O[C@H](COP(=O)([O-])OP(=O)([O-])OC[C@H]3O[C@@H](N4C=NC5=C4N=CN=C5N)[C@H](OP(=O)([O-])[O-])[C@@H]3O)[C@@H](O)[C@H]2O)=C1
- Isoandrocymbine (MNXM91210; chebi:80673), C21H25NO5, charge 0, SMILES COC1=C[C@@]23CCN(C)[C@@H](CCC4=C2C(OC)=C(OC)C(O)=C4)C3=CC1=O

The same reaction in each source database:
- ModelSEED rxn25449 (RXN-9206.c): NADPH + (S)-Autumnaline = NADP + 3 H+ + (S)-isoandrocymbine
